OptFlux repository model iCM925: Glycerophospholipid metabolism /// Glycine, serine and threonine metabolism
Organism: an organism that the file does not name
2 reactions and 2 genes.

1. CDPDGP_CB
   cdpdag_CB + ser-L -> cmp + h + ps_CB  (cytoplasm)
   Genes: Cbei_0572

2. PSD_CB
   h + ps_CB -> co2 + pe_CB  (cytoplasm)
   Genes: Cbei_0018

Genes: Cbei_0572, Cbei_0018